HOP2 (SGD:S000003001)
GO-CAM causal activity model. Organism: Saccharomyces cerevisiae S288C.

Annotated activities:
- HOP2 has double-stranded DNA binding [PMID 15249670]
- HOP2 acts in homologous chromosome pairing at meiosis [PMID 9708739]
- HOP2 acts in reciprocal meiotic recombination [PMID 16581767]
Other statements:
- HOP2 (located in condensed nuclear chromosome) [PMID 9708739]